Advances in Targeting Cutaneous Melanoma
Advances in Targeting Cutaneous Melanoma. Dimitri Kasakovski, et al. Cancers (Basel). 2021 May;13(9):2090. PMC8123429, F1

Synergistic effects of combined systemic and intratumoral therapy in skin cancer treatment exemplified by CM. Systemic immune checkpoint inhibition (a–e): Blocking of immune checkpoints on cytotoxic T Lymphocytes (CTL) and CM cells disrupting tumor immune evasion (a). Systemic BRAFi/MEKi: Blocking overactivation of RAS-RAF signaling pathway in BRAF-mutated melanoma by BRAF and MEK inhibitors (b). Intratumoral application of genetically engineered oncolytic viral particles to express checkpoint inhibitors on CM cells, force production and release of tumor antigens and GM-CSF to prime T cell immune response and induce tumor cell lysis (c). Intratumoral pharmacological application of IL-2, IL12, GM-CSF, TLR-9 and STING agonists: Priming locally advanced CM to become immunogenic (d).
